L-peptidase (EC 3.4.22.46): catalytic mechanism

The leader protease of foot-and-mouth disease virus FMDV Lpro is a papain-like protease where, as well as cleaving itself from the nascent viral polyprotein, disables host cell protein synthesis by specific proteolysis of a cellular protein: the eukaryotic initiation factor 4G (eIF4G). Its sole role in viral maturation is to free itself from the polyprotein by cleavage between its own C-terminus and the N-terminus of VP4 at the sequence ArgLys LeuLys-|-GlyAlaGlySer. Later it plays the role of lysing the host cell protein eukaryotic initiation factor eIF4G at the sequence AlaAsnLeuGly-|-ArgThrThrLeu and other eIF4G sequences. As a result, the domain of eIF4G which binds the cap-binding protein eIF4E is separated from the domain of eIF4G which binds eIF3, so that the infected cell is unable to recruit its own capped mRNA to the 40S ribosome. Substrate specificity is achieved with four acidic residues 163-166, not seen in other papain-like proteases.
Reference protein: Genome polyprotein,  (P03305) of Foot-and-mouth disease virus serotype O (FMDV)
Reaction: Lys-Gly (CHEBI:73604) + water (CHEBI:15377) => L-lysine (CHEBI:18019) + glycine (CHEBI:15428)

Mechanism proposal 1 (rating 3 of 3): FMDV Leader protease is a classic cysteine protease with a unique binding domain which allows specific selection of its substrates - its own C terminus and eIF4G. His148 is positioned by Asp163 so as to be able to deprotonate Cys51, increasing its nucleophilicity, prior to Cys51 attacking the carbon of carbonyl group of the peptide bond. This results in the formation of a charged tetrahedral intermediate which susequently collapses with the elimination of the amine group. This is aided by proton donation from His148 to the leaving group. Thus the acyl enzyme is formed which must be cleared before the next catalytic cycle may begin. His148 removes a proton from the active site water, increasing its nucleophilicity, as it attacks the carbonyl group of the acyl enzyme. The resulting tetrahedral intermediate collapses with the formation of a carboxylic acid group and the free enzyme. His148 aids donates a proton it picked up from water to Cys51 thiol group. The leader protease differs from the papain enzyme with Asn46 replacing Gln19 (in papain) which alongside the main chain amide on the catalytic cysteine, stabilises the negative charge on the oxyanion intermediate - the oxyanion hole. Furthermore, Asp163 replaces His159 in papain to position the nucleophilic cysteine
Step 1. His148 deprotonates Cys51 thiol group.
Step 2. Thiolate of Cys51 attacks the carbonyl carbon in the peptide bond in a nucleophilic addition.
Step 3. Peptide bond cleavage occurs by elimination of the amine leaving group, aided by His148 proton donation.
Step 4. His148 deprotonates a water molecule, increasing its nucleophilicity to attack the C-terminal carbonyl carbon, releasing covalently attached cysteine.
Step 5. To regenerate the active site, His148 protonates Cys51, ready for another round of catalysis.
Chemical components: bimolecular nucleophilic addition, enzyme-substrate complex formation, overall product formed, bimolecular nucleophilic substitution, native state of enzyme regenerated, enzyme-substrate complex cleavage, unimolecular elimination by the conjugate base, intermediate collapse, overall reactant used, intermediate formation, proton transfer
References: Viral Proteases (PMID:12475203); Structure of the foot-and-mouth disease virus leader protease: a papain-like fold adapted for self-processing and eIF4G recognition (PMID:9857201); Foot-and-mouth disease virus leader proteinase: structural insights into the mechanism of intermolecular cleavage. (PMID:25240326)

Catalytic residues:
- Asn46 (Asn46 in PDB 1qol chain B, CATH 3.90.70.10): electrostatic stabiliser, polar interaction
- Cys51 (Ala51 in PDB 1qol chain B, CATH 3.90.70.10), main-N: electrostatic stabiliser, polar interaction
- Cys51 (Ala51 in PDB 1qol chain B, CATH 3.90.70.10): covalently attached, nucleofuge, nucleophile, proton acceptor, proton donor
- His148 (His148 in PDB 1qol chain B, CATH 3.90.70.10): hydrogen bond acceptor, proton acceptor, proton donor
- Asp163 (Asp163 in PDB 1qol chain B, CATH 3.90.70.10): electrostatic stabiliser, hydrogen bond donor
